MNXR161179: Phospholipid: diacylglycerol acyltransferase (20:5(5Z,8Z,11Z,14Z,17Z)/20:5(5Z,8Z,11Z,14Z,17Z)/16:0)

Reaction: 1,2-Diacyl-sn-glycerol(20:5(5Z,8Z,11Z,14Z,17Z)/20:5(5Z,8Z,11Z,14Z,17Z)) (MNXM1091561) + Phosphatidylethanolamine(14:0/16:0) (MNXM1093835) = Triacylglycerol (20:5(5Z,8Z,11Z,14Z,17Z)/20:5(5Z,8Z,11Z,14Z,17Z)/16:0) (MNXM1094226) + 1-tetradecanoyl-sn-glycero-3-phosphoethanolamine (MNXM1369092)
Not balanced or not checked.

The same reaction in each source database:
- BiGG PLDAGAT_EPA_EPA_PALM_PE_9_c (Phospholipid: diacylglycerol acyltransferase (20:5(5Z,8Z,11Z,14Z,17Z)/20:5(5Z,8Z,11Z,14Z,17Z)/16:0)): 1-Acyl-sn-glycero-3-phosphoethanolamine (n-C14:0) + Triacylglycerol (20:5(5Z,8Z,11Z,14Z,17Z)/20:5(5Z,8Z,11Z,14Z,17Z)/16:0) = 1,2-Diacyl-sn-glycerol(20:5(5Z,8Z,11Z,14Z,17Z)/20:5(5Z,8Z,11Z,14Z,17Z)) + Phosphatidylethanolamine(14:0/16:0)
